MNXR188780: RE2133

Reaction: methyl (indol-3-yl)acetate (MNXM1093386) + S-adenosyl-L-homocysteine (MNXM1102167) = S-adenosyl-L-methionine (MNXM1363767) + (indol-3-yl)acetate (MNXM383)
Mass and charge balanced.
EC numbers: 2.1.1.-; 2.1.1.278 (indole-3-acetate O-methyltransferase)

The same reaction in each source database:
- BiGG RE2133C (RE2133): S-Adenosyl-L-homocysteine + Methyl indole-3-acetate = S-Adenosyl-L-methionine + Indole 3 acetate C10H8NO2
- KEGG R10452 (S-adenosyl-L-methionine:(indol-3-yl)acetate O-methyltransferase): S-Adenosyl-L-methionine + Indole-3-acetate <=> S-Adenosyl-L-homocysteine + Methyl (indol-3-yl)acetate
- MetaCyc RXN-9825: S-adenosyl-L-methionine + (indol-3-yl)acetate => methyl (indol-3-yl)acetate + S-adenosyl-L-homocysteine
- Rhea 36131: (indol-3-yl)acetate + S-adenosyl-L-methionine = methyl (indol-3-yl)acetate + S-adenosyl-L-homocysteine
- ModelSEED rxn25866 (RXN-9825.c; S-adenosyl-L-methionine:(indol-3-yl)acetate O-methyltransferase): S-Adenosyl-L-methionine + Indoleacetate = S-Adenosyl-homocysteine + IAA methyl ester
- VMH RE2133C: S-Adenosyl-L-methionine + indole-3-acetate => S-Adenosyl-L-homocysteine + methyl indole-3-acetate
